CPD4FS-4 (cpd28856) in ModelSEED biochemistry

formula C31H44N7O20P3S, charge 0, mass 959.705

Formed in:
- Feruloyl-CoA <=> CPD4FS-4 (rxn28848)
Consumed in:
- CPD4FS-4 <=> CoA + 4 H+ + Scopoletin (rxn28849)